# The Disulfide Bond Oxidoreductase B (DsbB) Family (TC 5.A.2)

Transporter Classification Database family. Class 5: Transmembrane Electron Carriers; subclass 5.A: Transmembrane 2-electron transfer carriers. 2 transport systems.

5.A.2.1.1  Disulfide bond formation protein (disulfide oxidoreductase), DsbB Bacteria DsbB of E.coli (P0A6M2)
Substrates: electron
Protein: dsbB (P0A6M2) - Disulfide bond formation protein B - Escherichia coli (strain K12) - 4 TMS - Cell inner membrane / Multi-pass membrane protein
Structures: 2HI7, 2K73, 2K74, 2ZUP, 2ZUQ, 3E9J, 2LEG, 2LTQ
PMIDs: 8430071, 7688471, 8905232, 9278503, 16738553, 1317851, 7957076, 10064586, 15919996
Pfam: PF02600

5.A.2.1.2  The DsbI (223 aas and 4 TMSs in a 3 + 1 arrangement)/DsbL (222 aas and 1 N-terminal TMS) disulfide bond oxidoreductase/thio:disulfide interchange protein together form a dithiol oxidase system, acting on the periplasmic enzyme arylsulfate sulfotransferase, AssT (598 aas, 1 N-terminal TMS, Q8FDI4) which requires a disulfide bond for activity. The 3-d structure of DsbL at 1.55 Å resolution has been determined. DsbL is one of the most reactive oxidizing thioredoxin-like protein known (Grimshaw et al. 2008). These three enzymes are encoded within a tricistronic operon.
Example: DsbI/DsbL of E. coli
Substrates: electron
Proteins: dsbI (Q8FDI3) - Protein-disulfide oxidoreductase DsbI - Escherichia coli O6:H1 (strain CFT073 / ATCC 700928 / UPEC) - 4 TMS - Cell inner membrane / Multi-pass membrane protein; dsbL (P0A4L7) - Thiol:disulfide interchange protein DsbL - Escherichia coli O6:H1 (strain CFT073 / ATCC 700928 / UPEC) - 1 TMS
Structures: 3C7M